SynGO synapse annotation of Stx3
GO-CAM causal activity model. Organism: Mus musculus.
Rationale: Fig.2: "Postsynaptic Stx-3 KD in vivo Does Not Alter Basal Synaptic Transmission or Constitutive Recycling" - Subcellular localization of STX3 observed in dendrites using structured illumination microscopy: "Stx-3 was often found adjacent to PSD-95 puncta, consistent with recent studies using immunogold labeling of syntaxins in hippocampal slices and cultured neurons (J.H. Tao-Cheng et al., 2012, Soc. Neurosci., abstract).". Experimental description: "Dissociated hippocampal cultures were prepared from newborn C57BL/6 mice as previously described..."

Annotated activities:
1. activity of Stx3 [cell-based assay, immunodetection assay, super-resolution microscopy: PMID 23395379]
   occurs in: postsynapse (part of glutamatergic synapse (part of hippocampal formation)) [PMID 23395379]

Gene products: Stx3